Cd2ap mouse PMID:22809625
GO-CAM causal activity model. Organism: Mus musculus.

Activities:
1. activity of Cd2ap [mutant phenotype: PMID 22809625]
   is causally upstream of or within protein secretion [mutant phenotype: PMID 22809625]
2. activity of Cd2ap [mutant phenotype: PMID 22809625]
   is causally upstream of or within protein catabolic process [mutant phenotype: PMID 22809625]

Gene products: Cd2ap